Ortholog: two-component system, NarL family, sensor histidine kinase PprA
KEGG ortholog K27076
Symbol: pprA
EC: 2.7.13.3

[Pathways]
Two-component system (map02020)

[Functional classification]
KEGG Orthology (KO) > Brite Hierarchies > Protein families: metabolism > Protein kinases
KEGG Orthology (KO) > Brite Hierarchies > Protein families: signaling and cellular processes > Two-component system
Enzymes > 2. Transferases > 2.7  Transferring phosphorus-containing groups > 2.7.13  Protein-histidine kinases > 2.7.13.3  histidine kinase
Protein kinases > Histidine kinases > NarL family
Two-component system > NarL family > PprA–PprB (biofilm formation)

[Genes in model organisms]
Pseudomonas aeruginosa PAO1: pprA

[Cross-references]
COG: COG4191 COG2202
GO: 0000155

[References]
de Bentzmann S et al. Unique biofilm signature, drug susceptibility and decreased virulence in Drosophila through the Pseudomonas aeruginosa two-component system PprAB. PLoS Pathog 8:e1003052 (2012) doi:10.1371/journal.ppat.1003052
